Relations of Homo sapiens CDC42BPA in HumanCyc, through Pathway Commons
These relations were computed from reaction records, so a cited paper may support only one of the underlying steps.

CDC42BPA catalyses a step that follows the step catalysed by OGA [PMID 11788610].